Linoleic acid metabolism

ModelSEED model template for Gram-positive bacteria, version 7. Each reaction is followed by the functional roles that bring it into a model.

O2 + Linoleate => 13(S)-HPODE (rxn02590; conditional)
Linoleate <=> (9Z,11E)-Octadecadienoic acid (rxn02591; conditional)
O2 + Linoleate => (9Z,12Z)-(11S)-11-Hydroperoxyoctadeca-9,12-dienoate (rxn03984; conditional)
NADPH + O2 + H+ + Linoleate => H2O + NADP + 9(10)-EpOME (rxn04861; conditional)
H2O + 9(10)-EpOME <=> 9,10-DHOA (rxn04925; conditional)
NADPH + O2 + H+ + Linoleate => H2O + NADP + 12(13)-EpOME (rxn04862; conditional)
H2O + 12(13)-EpOME <=> 12,13-DHOA (rxn04924; conditional)
O2 + Linoleate => 9(S)-HPOD (rxn04863; conditional)
NAD + 13(S)-HODE <=> NADH + H+ + 13-KODE (rxn04864; gapfilling)
O2 + Linoleate => 8(R)-HPODE (rxn04867; conditional)
8(R)-HPODE <=> (7S,8S)-DiHODE (rxn04868; conditional)